Reaction: N-acetyl-alpha-D-galactosamine (MNXM1105934) + D-Gal-NAc--Glycoproteins (MNXM739755) = Core6 (MNXM744380) + H2O (WATER)
Mass and charge balanced.
Compounds:
- N-acetyl-alpha-D-galactosamine (MNXM1105934; chebi:40356), C8H15NO6, charge 0, SMILES CC(=O)N[C@@H]1[C@@H](O)[C@@H](O)[C@@H](CO)O[C@@H]1O
- D-Gal-NAc--Glycoproteins (MNXM739755; seedM:cpd26817), C11H18N2O7*3, charge 1, SMILES [*][NH2+][C@H](C([*])=O)C([*])O[C@H]1O[C@H](CO)[C@H](O)[C@H](O)[C@H]1NC(C)=O
- Core6 (MNXM744380; seedM:cpd37201), C19H31N3O12*3, charge 1, SMILES [*][NH2+][C@H](C([*])=O)C([*])O[C@H]1O[C@H](CO[C@@H]2O[C@H](CO)[C@@H](O)[C@H](O)[C@H]2NC(C)=O)[C@H](O)[C@H](O)[C@H]1NC(C)=O
- H2O (WATER; mnx:WATER), H2O, charge 0, SMILES [H]O[H]

The same reaction in each source database:
- ModelSEED: H2O + Core6 = N-Acetyl-D-chondrosamine + D-Gal-NAc--Glycoproteins

Names: alpha-N-acetylgalactosaminidase
EC numbers: 3.2.1.49 (alpha-N-acetylgalactosaminidase)
Source identifiers: ModelSEED rxn45315
MetaNetX MNXR186233
